delphinidin 3-O-rutinoside-7-O-(6-O-(p-hydroxybenzoyl)-glucoside) (cpd35085) in ModelSEED biochemistry

formula C40H43O23, charge -1, mass 892.774; SMILES C[C@@H]1O[C@@H](OC[C@H]2O[C@@H](OC3=Cc4c(O)cc(O[C@@H]5O[C@H](COC([O-])=C6C=CC(=O)C=C6)[C@@H](O)[C@H](O)[C@H]5O)cc4OC3=C3CC(=O)C(=O)C(=O)C3)[C@H](O)[C@@H](O)[C@@H]2O)[C@H](O)[C@H](O)[C@H]1O; InChIKey WZQKZARGCGTPRK-BXAVUDHBSA-M

MetaCyc CPD-16559

Formed in:
- 1-O-4-hydroxybenzoyl-beta-D-glucose + bisdeacylplatyconin <=> D-Glucose + H+ + delphinidin 3-O-rutinoside-7-O-(6-O-(p-hydroxybenzoyl)-glucoside) (rxn48182)
Consumed in:
- 1-O-4-hydroxybenzoyl-beta-D-glucose + delphinidin 3-O-rutinoside-7-O-(6-O-(p-hydroxybenzoyl)-glucoside) <=> 4-Hydroxybenzoate + delphinidin 3-O-rutinoside-7-O-(6-O-(4-O-(glucosyl)-oxybenzoyl)-glucoside) (rxn45014)